Organism: Homo sapiens
Source: miRTarBase
Content: experimentally tested microRNA to target interactions; genes are those of the organism named

Repressed targets with strong evidence (2):
- MDM2 (MDM2 proto-oncogene): In situ hybridization, Luciferase reporter assay, qRT-PCR, Western blotting (site UGUUUAGUUUUCUGCCUCA); PMID 34268375
- SNHG3 (small nucleolar RNA host gene 3): Luciferase reporter assay, Western blotting, qRT-PCR (site UCCCAGGUUCAGGCGAUUCUCCUGCCUCA); PMID 35814830

Weak evidence from HITS-CLIP, PMID 19536157 (5):
- CFAP77 (cilia and flagella associated protein 77)
- FOSL2 (FOS like 2, AP-1 transcription factor subunit)
- GCH1 (GTP cyclohydrolase 1)
- PTDSS2 (phosphatidylserine synthase 2)
- ZNF555 (zinc finger protein 555)

Weak evidence from HITS-CLIP, PMID 22927820 (1):
SYT15

Weak evidence from HITS-CLIP, PMID 23313552 (119):
SCARF1, NPR1, RNASEH2B, STEEP1, GNG4, PER2, CENPM, LCOR, LYPD3, CDC73, TES, MRPS30, SPAST, QDPR, ACBD7, TTC21B, GSTCD, DTD2, DHODH, ZNF562, ZNF850, GPKOW, NEK9, SIKE1, PTBP2,
ANKRD40, TMEM216, AS3MT, PNO1, IFNAR2, AP1S3, SLC27A1, PLEKHG2, TSPYL1, ZNF117, ZNF695, MSL2, FYTTD1, MSANTD4, GABPB1, SRD5A1, SCNM1, CPE, ZNF99, CYB561, EIF2S3, RGS9BP, POPDC1, ERN1, SPINDOC,
MICOS10, PSMC4, CAMLG, SINHCAF, MYH9, SLC60A1, OR51E2, APOL6, TANGO2, GNS, PSD4, CYCS, PDP2, WSB1, ZSWIM1, SLC24A4, ZC3H4, IKBKG, HJURP, TCF23, C1orf174, ACOT2, CD300LG, BCL2L15, NUP210,
C3, C1orf52, ZBTB8B, RPF2, XPO6, SIRAL2, UMPS, PAK1IP1, MRNIP, GXYLT2, NOTO, PURB, AKNA, EIF3L, GPRC5A, TMCO1, POLR1E, SHOC2, PPIL4, SLC36A2, SOAT1, NIF3L1, MXRA7, CACNG8, CCDC120,
PTK6, SFT2D2, MOB3A, ALDH6A1, ATP6V0D2, PLA2G4A, GLUL, ALG10B, C5AR2, CCDC80, RNF115, PTPDC1, PIGR, NDUFS5, PACS2, CD209, SKIL, C6orf141, ZNF566

Weak evidence from HITS-CLIP, PMID 23706177 (30):
- ABHD15 (abhydrolase domain containing 15)
- AGXT2 (alanine--glyoxylate aminotransferase 2)
- CASP8 (caspase 8)
- CIITA (class II major histocompatibility complex transactivator)
- COX18 (cytochrome c oxidase assembly factor COX18)
- EVC (EvC ciliary complex subunit 1)
- EXOSC2 (exosome component 2)
- F2RL2 (coagulation factor II thrombin receptor like 2)
- HRH4 (histamine receptor H4)
- IBA57 (iron-sulfur cluster assembly factor IBA57)
- PAQR7 (progestin and adipoQ receptor family member 7)
- PCCB (propionyl-CoA carboxylase subunit beta)
- PLAAT3 (phospholipase A and acyltransferase 3)
- PLEKHB2 (pleckstrin homology domain containing B2)
- PRICKLE1 (prickle planar cell polarity protein 1)
- PRORP (protein only RNase P catalytic subunit)
- PRXL2C (peroxiredoxin like 2C)
- RMND1 (required for meiotic nuclear division 1 homolog)
- SCAMP4 (secretory carrier membrane protein 4)
- SCN3B (sodium voltage-gated channel beta subunit 3)
- SCRG1 (stimulator of chondrogenesis 1)
- SLC11A2 (solute carrier family 11 member 2)
- SLC15A1 (solute carrier family 15 member 1)
- SMS (spermine synthase)
- TFCP2 (transcription factor CP2)
- THBS1 (thrombospondin 1)
- TRMT9B (tRNA methyltransferase 9B (putative))
- VHLL (VHL like)
- ZNF383 (zinc finger protein 383)
- ZNF638 (zinc finger protein 638)

Weak evidence from HITS-CLIP, PMID 23824327 (115):
WHAMM AQP6 LINC00598 LY6G5B IRGQ MIDEAS FUT2 ARSK MPV17L BRIX1 CARD6 PTRH2 ZNF749 TNS4 UTP15 CRKL SHOX RPP38-DT ZNF581 SNX27 IPCEF1 ZC3H8 CCDC68 TLN1 BROX
PPEF2 NMUR1 BLOC1S3 MRPS16 LZIC ANGPT4 PRECSIT NHLRC2 NUP85 KLHL23 KLHL26 TNPO3 CCDC77 BPNT1 ZNF681 ARSA ZNF674 TMEM59 TIAL1 ZNF43 MPPE1 AGBL5 TBC1D19 ABHD17B DNAH9
ENAH PDPN RPH3AL TRPM7 CASP16P MANSC1 TRAF1 CENPN PDE11A FBXW8 HINT1 MUC20 ZNF623 MAK KIF1B THAP1 TRAPPC2 SLC30A6 ZNF665 STX7 SLC29A4 POLR1G OGFRL1 PRRG4 HUS1
ZNF500 GRSF1 CLPB SLC16A4 PLCE1 OSBPL2 RRM2 ANP32E NR2F6 PCYOX1 PAQR5 SMAD9 NDRG3 PURA TIMM50 FBXW2 MBL2 PATJ ZNF770 CDK19 ZNF891 ZNF766 NRXN3 DCTN6 VCPIP1
TRIM38 CDKAL1 OLFML2A MPHOSPH8 ZNF141 PGAM5 ZNF783 ZNF607 RPL28 MRPL49 RABAC1 SYNJ2BP ZNF583 GTF3C6 CHORDC1

Weak evidence from HITS-CLIP, PMID 24906430 (2):
ITGA11, NOP14

Weak evidence from HITS-CLIP, PMID 27418678 (12):
CASTOR2 CERS4 DARS1 FXN IFFO2 LPP MATN3 NAA20 PTPN14 SLC25A53 STX4 TVP23C

Weak evidence from HITS-CLIP, PMID 28735896 (1):
- KCNK5 (potassium two pore domain channel subfamily K member 5)

Weak evidence from PAR-CLIP, PMID 20371350 (15):
CDCP1, CPNE5, IER5, IGF1R, MB21D2, NDUFA7, PARP2, PTAR1, RIPK4, RPS15A, SEC14L5, SLC30A7, SMC4, TTPAL, TUBB2A

Weak evidence from PAR-CLIP, PMID 21572407 (17):
- FGFRL1 (fibroblast growth factor receptor like 1)
- LUC7L (LUC7 like)
- IREB2 (iron responsive element binding protein 2)
- ZNF460 (zinc finger protein 460)
- AHCYL2 (adenosylhomocysteinase like 2)
- SENP5 (SUMO specific peptidase 5)
- RSL1D1 (ribosomal L1 domain containing 1)
- SLC17A5 (solute carrier family 17 member 5)
- MRI1 (methylthioribose-1-phosphate isomerase 1)
- PPM1L (protein phosphatase, Mg2+/Mn2+ dependent 1L)
- SLC2A5 (solute carrier family 2 member 5)
- NUP155 (nucleoporin 155)
- MRE11 (MRE11 double strand break repair nuclease)
- RBM38 (RNA binding motif protein 38)
- CBY3 (chibby family member 3)
- ACOX1 (acyl-CoA oxidase 1)
- HEYL (hes related family bHLH transcription factor with YRPW motif like)

Weak evidence from PAR-CLIP, PMID 22012620 (3):
ZNF546 ARB2A SALL1

Weak evidence from PAR-CLIP, PMID 22100165 (13):
ACAP2, B4GALT7, CCNT2, GSPT1, HAPSTR1, KLHL32, MICA, MXI1, PAPOLG, SLC35E2A, TMEM132E-DT, TRAF6, ZNF431

Weak evidence from PAR-CLIP, PMID 22291592 (1):
TRIM39

Weak evidence from PAR-CLIP, PMID 23446348 (29):
HOXD8 PGPEP1 CXorf38 ZNF587 CSDC2 PRIM1 ATG12 ZNF641 UBR1 PPP1R15B RPS19 TMEM145 SLC25A45 HACD2 SLPI ZNF805 ARHGAP11A RPAP2 BMP8A PDGFRA VPS26C CDC14B IRAK4 YWHAZ ABCG8
MRPL51 FAM168A RSRC1 STMP1

Weak evidence from PAR-CLIP, PMID 23592263 (207):
GRK2, VPS33A, SETD5, PIM3, ATP6V0A2, SNX22, BPTF, ZNF69, LMBR1L, LIMS2, MTHFD2, MRPL9, ATXN7L3, TFDP2, APOLD1, BTD, LHPP, SMARCD1, BCAS4, TAF8, ATP6V0B, CLPSL1, LIX1L, NECAB3, SSBP2,
TGFBR2, UGGT1, SDE2, ASB1, KIAA1614, ZER1, NF2, BRSK2, ZNF394, MLH1, PLXNA1, MSANTD3, GLG1, PRP4K, SAMD4B, ZNF788P, ZNF557, PAPOLA, ZC3H6, PARP11, GEMIN6, SPPL2A, XPNPEP3, B3GALNT2, CYP51A1,
HASPIN, IQSEC2, PTGES3L, SACK1H, SPAM1, KLLN, MRPS14, AKAP5, NT5DC3, LETMD1, IL17RB, NME2, ARHGAP1, NEDD4L, ABCF1, ZNF490, CPA4, ZNF264, CALM2, TMEM184C, ATP5F1A, CDKN1B, DUSP19, ZFAND4, HHIPL1,
PFAS, SRRD, CARD8, LAMA5, RNF20, SIGLEC14, STK17B, SERBP1, CTSV, GTPBP10, AGAP9, DCPS, ASB6, CDC5L, MAU2, TRIM72, ATP13A4, EGF, TMEM239, ACTR1A, ZSCAN29, UBE2B, USP12P1, TIPIN, KLF2,
CYP8B1, ADD2, LIPC, CYTH1, HSP90B1, FEM1A, CCSER2, ALOX15, UBE2G1, PLLP, VPS35, MSANTD2, ZNF527, TTC39B, XKR4, TNFRSF13C, ZMYM1, TCEA3, ABHD2, RAB36, NACC2, SLFN12L, NARF, MTMR10, ZNF573,
SLC35F6, HRNR, KRT80, AGO3, TOR1AIP2, RNF38, THSD4, RDH13, GDE1, CCDC117, C10orf71, RESF1, ZNF689, HAVCR1, SLC35F1, ZNF786, NPY4R, CRLF3, GABRR2, SGPP2, ZNF589, CCDC125, SACK1B, LENG8, CLSPN,
JOSD1, TRIB3, NFAT5, GUF1, CLCN5, HAVCR2, ZNF451, ZNF844, SNRPD1, NOA1, APAF1, HSD3B7, FNDC3B, NUFIP2, AGTRAP, HSPA6, TG, DNAL1, GSR, HIRIP3, MPLKIP, PHAX, LYRM4, TBX20, TMEM209,
DHX40, FKBP5, TASOR, SLC29A1, TPM3, PHF19, IFNLR1, NME1-NME2, FADS6, ZNRF3, EFNB1, FABP3, TIFA, ZNF639, ZNF70, ZNF585B, ZNF669, DDX19A, MLXIP, MORN4, TIMM8A, PTPRE, SVOP, C8orf33, CRISPLD2,
SURF6, ACSBG1, TXNDC16, DPM2, SLC35E3, TMED10, BTG2

Weak evidence from PAR-CLIP, PMID 24398324 (13):
E2F6, EYA3, GIGYF1, IGSF9, MYC, PLEKHF2, POLD3, SERPINH1, SNTN, SPRYD4, TPBG, USH1G, ZNF606

Weak evidence from PAR-CLIP, PMID 26701625 (102):
C17orf75, PELP1, MYPN, INAFM1, HOOK3, PTGES2, TSKU, WASF2, NANP, ECE1, GEN1, CEP20, CD226, ATP6V0E1, SUPT7L, PIGW, NACC1, B4GALNT1, DR1, ELFN2, MTSS2, TCTN2, CHST1, SPEM1, PHLDA1,
H2AC11, EIF1AD, ARPIN, DCAF11, TSPAN31, HCAR1, USP22, COL1A1, PGAP4, ZNF726, DDR1, AHDC1, DYRK3, CERS2, LPCAT2, MICOS10-NBL1, PKMYT1, CD3G, TMEM167A, SNAPC3, JUND, ULK2, CNNM3, CLDN4, ARHGAP35,
SLC5A5, TRIM6, TBCCD1, ZNF793, MAP4, PLXNB1, RETREG2, KIAA0513, ZCCHC4, CALM3, TYRO3, GCM1, MICB, SRF, TUBB, SUPT4H1, NDRG1, ZBTB3, IGF2R, CCDC127, NUDT8, FAHD1, RAB11FIP4, TFAP4, ANKRD52,
WDR5B, AMMECR1L, SIAE, MAPKAPK5, PEAK1, MKNK2, MYO18A, LTBP4, E2F1, MAP2K7, PLEC, NONO, MIDN, TTC9C, RBM23, ZNF560, NIBAN2, PCDHB16, NBL1, TERF2, ZYG11A, NHERF1, TERF1, BBS5, MMACHC,
PLEKHG5, HGS

Weak evidence from PAR-CLIP, PMID 27292025 (152):
ABCB7, ANKMY1, ARL5A, ARMH3, ARPP19, ASPA, ATF7IP, ATM, BCKDK, BCL10, BKGD, BLOC1S4, BNIP2, BTLA, C1GALT1C1, C21orf58, C6orf132, C7, CAND1, CANX, CARM1, CFL2, CGNL1, CHMP1B, CHP1,
CPM, CRCP, CRPPA, CYP27B1, DDX19B, DENND6B, DSN1, DTWD2, DYNC1LI2, EEF2K, ERGIC1, ESR2, F2, FDXACB1, FLCN, FZD4, GGCX, GNAI3, GNPTG, GPR37L1, HAUS3, HOMEZ, HSD17B13, IHO1, IRAK2,
KIF3A, KRTAP9-6, L2HGDH, LETM1, LIPH, LPAR2, LPXN, MAGI3, MAPK1IP1L, MCM9, MDM4, MED17, MED7, MISO1, MMS22L, MPZL3, MRRF, MRTO4, MSMO1, MTPAP, NCAPG2, NCOA4, NEURL4, NKAP, NPFFR1,
NUCB1, NUDT7, NUP205, OCIAD2, OR2A4, PLCXD1, PLXNA3, POFUT2, POLR1A, PPIL6, PPM1K, PPP1R15A, PTCD2, PTGR2, QSOX1, QTRT2, RASA4, RASSF9, RDH10, RFLNB, RLIM, RNF125, RPL18A, RSBN1L, RTL8C,
SERTAD1, SESN1, SETD9, SFMBT2, SFXN2, SFXN3, SGSM2, SH3BP2, SH3RF2, SHMT1, SLC27A4, SLC30A10, SLC41A2, SLC45A4, SNRNP35, SP140L, SRSF7, SSR1, STEAP2, STYX, SUSD1, SYNGR2, TEDDM1, TGS1, TIMELESS,
TMED4, TMEM170A, TMEM33, TMEM91, TMPRSS12, TMPRSS4, TRAPPC2B, TRIM45, TRMO, TRPM6, TRPV1, TSPAN14, TTC39C, TTL, ULBP3, USP6NL, UTP11, VCAM1, WFDC8, WT1, XTBD1, ZNF101, ZNF124, ZNF440, ZNF619,
ZNF747, ZSCAN22

microRNA: hsa-miR-1827
